Zfp128 (MGI:MGI:2389445)
Organism: Mus musculus
Type: Gene Ontology causal activity model

Annotated activities:
- Zfp128 acts causally upstream of or within negative regulation of transcription by RNA polymerase II [PMID 12370310]
- Zfp128 acts causally upstream of or within BMP signaling pathway [PMID 12370310]
- Zfp128 has protein binding; input Smad5 [PMID 12370310]
- Zfp128 has protein binding; input Smad1 [PMID 12370310]
Other statements:
- Zfp128 (located in nucleus) [PMID 12370310]